Pathway figure: Selenocysteine derivative overcomes TRAIL resistance in melanoma cells: evidence for ROS-dependent synergism and signaling crosstalk
Paper: Selenocysteine derivative overcomes TRAIL resistance in melanoma cells: evidence for ROS-dependent synergism and signaling crosstalk. Wenqiang Cao, et al. Oncotarget. 2014 Sep;5(17):7431-7445. PMC4202134, F7
Candidate Homo sapiens genes, from OCR of the figure and alias matching: FAS, MDM2, BAD, PTEN, BAX, FADD, BID
Candidate Mus musculus genes, from OCR of the figure and alias matching: Fas, Mdm2, Bad, Pten, Bax, mc, Fadd, Bid

Caption: DSeA first indues intracellular ROS overproduction in a rapid time. The accumulation of intracellular ROS induces DNA damage-mediated p53 activation and dephosphorlation of Akt, which is negative regulated by PTEN. Inactivation of Akt and phosphorylation of p53 co-regulate the expression of Bcl-2 family proteins, resulting in depletion of Δψm and release of apoptogenic factors from the mitochondria into cytosol. Furthermore, the activation of p53 increases the expression of death receptors, which accompany with mitochondrial pathway to promote TRAIL-induced apoptosis through activation of caspase cascade and PARP cleavage.
